Equation: (1S,5S)-alpha-pinene + NADH + O2 + H(+) = alpha-pinene oxide + NAD(+) + H2O
Left side:
- (1S,5S)-alpha-pinene [(−)-α-pinene]: CHEBI:28660; formula C10H16, charge 0; SMILES CC1=CC[C@H]2C[C@@H]1C2(C)C
- NADH [NADH(2−)]: CHEBI:57945; formula C21H27N7O14P2, charge -2; SMILES NC(=O)C1=CN([C@@H]2O[C@H](COP(=O)([O-])OP(=O)([O-])OC[C@H]3O[C@@H](n4cnc5c(N)ncnc54)[C@H](O)[C@@H]3O)[C@@H](O)[C@H]2O)C=CC1
- O2 [dioxygen]: CHEBI:15379; formula O2, charge 0; SMILES O=O
- H(+) [hydron]: CHEBI:15378; formula H, charge 1; SMILES [H+]
Right side:
- alpha-pinene oxide [α-pinene oxide]: CHEBI:29060; formula C10H16O, charge 0; SMILES CC1(C)C2CC3OC3(C)C1C2
- NAD(+) [NAD(1−)]: CHEBI:57540; formula C21H26N7O14P2, charge -1; SMILES NC(=O)c1ccc[n+]([C@@H]2O[C@H](COP(=O)([O-])OP(=O)([O-])OC[C@H]3O[C@@H](n4cnc5c(N)ncnc54)[C@H](O)[C@@H]3O)[C@@H](O)[C@H]2O)c1
- H2O [water]: CHEBI:15377; formula H2O, charge 0; SMILES O
Reaction SMILES (left to right): CC1=CC[C@H]2C[C@@H]1C2(C)C.NC(=O)C1=CN([C@@H]2O[C@H](COP(=O)([O-])OP(=O)([O-])OC[C@H]3O[C@@H](N4C=NC5=C4N=CN=C5N)[C@H](O)[C@@H]3O)[C@@H](O)[C@H]2O)C=CC1.O=O.[H+]>>CC1(C)C2CC3OC3(C)C1C2.NC(=O)C1=CC=C[N+]([C@@H]2O[C@H](COP(=O)([O-])OP(=O)([O-])OC[C@H]3O[C@@H](N4C=NC5=C4N=CN=C5N)[C@H](O)[C@@H]3O)[C@@H](O)[C@H]2O)=C1.[H]O[H]
Status: approved, chemically balanced.

Enzyme classification: EC 1.14.13.155, alpha-pinene monooxygenase
Gene Ontology function: GO:0018634 alpha-pinene monooxygenase (NADH) activity
Cross-references: MetaCyc RXN-12972
Comment: Published in: Colocousi, A. Saqib, K.M. and Leak, D.J. Mutants of Pseudomonas fuorescence NCIMB 11671 defective in the catabolism of alpha-pinene. Appl. Microbiol. Biotechnol. 45 (1996) 822–830.
Rhea entry RHEA:32891.
